Organism: Homo sapiens
Source: miRTarBase
Content: experimentally tested microRNA to target interactions; genes are those of the organism named

Repressed targets with strong evidence (2):
- NOD1 (nucleotide binding oligomerization domain containing 1): Luciferase reporter assay, qRT-PCR, Western blot; PMID 27836539
- PTEN (phosphatase and tensin homolog): Luciferase reporter assay; PMID 26544868

Weak evidence from HITS-CLIP, PMID 19536157 (17):
- COPS8 (COP9 signalosome subunit 8)
- CYB5R4 (cytochrome b5 reductase 4)
- HEATR5A (HEAT repeat containing 5A)
- HLA-DRB5 (major histocompatibility complex, class II, DR beta 5)
- IDH2 (isocitrate dehydrogenase (NADP(+)) 2)
- MSANTD3-TMEFF1 (MSANTD3-TMEFF1 readthrough)
- NCAPG (non-SMC condensin I complex subunit G)
- SLFN5 (schlafen family member 5)
- SMIM14 (small integral membrane protein 14)
- SPDL1 (spindle apparatus coiled-coil protein 1)
- TLK1 (tousled like kinase 1)
- TMCO1 (transmembrane and coiled-coil domains 1)
- TMEFF1 (transmembrane protein with EGF like and two follistatin like domains 1)
- TMEM72 (transmembrane protein 72)
- YWHAH (tyrosine 3-monooxygenase/tryptophan 5-monooxygenase activation protein eta)
- ZNF260 (zinc finger protein 260)
- ZNF264 (zinc finger protein 264)

Weak evidence from HITS-CLIP, PMID 21572407 (1):
EXOC2

Weak evidence from HITS-CLIP, PMID 23313552 (9):
ACACA, ARHGEF12, C1orf52, PPP1R2, PRDM10, REL, RNF38, SLC30A6, USP5

Weak evidence from HITS-CLIP, PMID 23824327 (81):
- ABCC12 (ATP binding cassette subfamily C member 12)
- ADAMTS4 (ADAM metallopeptidase with thrombospondin type 1 motif 4)
- ANKRD50 (ankyrin repeat domain 50)
- AP3M2 (adaptor related protein complex 3 subunit mu 2)
- APPL1 (adaptor protein, phosphotyrosine interacting with PH domain and leucine zipper 1)
- ARSD (arylsulfatase D)
- ATXN3 (ataxin 3)
- AZI2 (5-azacytidine induced 2)
- BCORL1 (BCL6 corepressor like 1)
- CDKN2AIP (CDKN2A interacting protein)
- CIMIP2B (ciliary microtubule inner protein 2B)
- CPT1A (carnitine palmitoyltransferase 1A)
- CTU1 (cytosolic thiouridylase subunit 1)
- DDO (D-aspartate oxidase)
- DDX53 (DEAD-box helicase 53)
- DNAAF3 (dynein axonemal assembly factor 3)
- DPH3 (diphthamide biosynthesis 3)
- EMB (embigin)
- EMP2 (epithelial membrane protein 2)
- ENO4 (enolase 4)
- EPHB1 (EPH receptor B1)
- ERGIC1 (endoplasmic reticulum-golgi intermediate compartment 1)
- FAAP24 (FA core complex associated protein 24)
- FGF5 (fibroblast growth factor 5)
- GABRB2 (gamma-aminobutyric acid type A receptor subunit beta2)
- GPR26 (G protein-coupled receptor 26)
- GSTCD (glutathione S-transferase C-terminal domain containing)
- GTF2H5 (general transcription factor IIH subunit 5)
- HLA-DRB1 (major histocompatibility complex, class II, DR beta 1)
- HNRNPR (heterogeneous nuclear ribonucleoprotein R)
- JCAD (junctional cadherin 5 associated)
- KAT14 (lysine acetyltransferase 14)
- KCNB1 (potassium voltage-gated channel subfamily B member 1)
- KMT2A (lysine methyltransferase 2A)
- LMAN1 (lectin, mannose binding 1)
- LNPEP (leucyl and cystinyl aminopeptidase)
- MACC1 (MET transcriptional regulator MACC1)
- MAP3K7 (mitogen-activated protein kinase kinase kinase 7)
- MAPK14 (mitogen-activated protein kinase 14)
- MDGA2 (MAM domain containing glycosylphosphatidylinositol anchor 2)
- MECP2 (methyl-CpG binding protein 2)
- NLGN4X (neuroligin 4 X-linked)
- NLK (nemo like kinase)
- PALLD (palladin, cytoskeletal associated protein)
- PCLAF (PCNA clamp associated factor)
- PDLIM5 (PDZ and LIM domain 5)
- PFKM (phosphofructokinase, muscle)
- PNRC1 (proline rich nuclear receptor coactivator 1)
- PPP2R1B (protein phosphatase 2 scaffold subunit Abeta)
- PSMC1 (proteasome 26S subunit, ATPase 1)
- RAB23 (RAB23, member RAS oncogene family)
- RAB3B (RAB3B, member RAS oncogene family)
- RANGAP1 (Ran GTPase activating protein 1)
- RBM47 (RNA binding motif protein 47)
- RLIM (ring finger protein, LIM domain interacting)
- RRAGC (Ras related GTP binding C)
- SCIMP (SLP adaptor and CSK interacting membrane protein)
- SERPINC1 (serpin family C member 1)
- SIX6 (SIX homeobox 6)
- SLC16A10 (solute carrier family 16 member 10)
- SLC41A1 (solute carrier family 41 member 1)
- SMIM7 (small integral membrane protein 7)
- SPAST (spastin)
- SRGAP1 (SLIT-ROBO Rho GTPase activating protein 1)
- STX7 (syntaxin 7)
- TAB1 (TGF-beta activated kinase 1 (MAP3K7) binding protein 1)
- TAOK3 (TAO kinase 3)
- TBC1D16 (TBC1 domain family member 16)
- TBCA (tubulin folding cofactor A)
- TIAL1 (TIA1 cytotoxic granule associated RNA binding protein like 1)
- TNR (tenascin R)
- TOGARAM2 (TOG array regulator of axonemal microtubules 2)
- VDR (vitamin D receptor)
- XRCC2 (X-ray repair cross complementing 2)
- YAE1 (YAE1 maturation factor of ABCE1)
- ZBTB7A (zinc finger and BTB domain containing 7A)
- ZDHHC5 (zDHHC palmitoyltransferase 5)
- ZNF274 (zinc finger protein 274)
- ZNF500 (zinc finger protein 500)
- ZNF670 (zinc finger protein 670)
- ZNF792 (zinc finger protein 792)

Weak evidence from HITS-CLIP, PMID 27418678 (7):
FZD2, CEP43, SEMA3E, UQCRFS1, GSKIP, ACER3, DMXL1

Weak evidence from HITS-CLIP, PMID 28735896 (1):
- SAMTOR (S-adenosylmethionine sensor upstream of mTORC1)

Weak evidence from PAR-CLIP, PMID 20371350 (20):
NBPF15, ZBTB18, GLO1, MYLIP, VAV3, SALL1, NBPF11, NBPF12, MSL2, NBPF1, NBPF10, FANCF, RO60, NBPF3, MSH6, ZFHX3, CCNT1, NBPF14, ZNF229, KIAA1191

Weak evidence from PAR-CLIP, PMID 21572407 (12):
ALG1, BAMBI, E2F8, FKBP1A, GALNT4, ISOC1, MAPK6, POC1B-GALNT4, PPP1R3B, RSRC1, SYAP1, UBN2

Weak evidence from PAR-CLIP, PMID 22012620 (15):
SLC37A3, TAF1D, EEIG2, CCDC25, ACSS3, CBR1, LRRC8A, CRIM1, NUDT5, PLEK, CSGALNACT1, RORA, ATP6V0E2, ZNF695, PIWIL2

Weak evidence from PAR-CLIP, PMID 22100165 (6):
- DIP2C-AS1 (DIP2C antisense RNA 1)
- IFIT1 (interferon induced protein with tetratricopeptide repeats 1)
- MIDN (midnolin)
- PRKAA2 (protein kinase AMP-activated catalytic subunit alpha 2)
- SMIM10 (small integral membrane protein 10)
- STK17A (serine/threonine kinase 17a)

Weak evidence from PAR-CLIP, PMID 22291592 (2):
FKBP1C, IPO7

Weak evidence from PAR-CLIP, PMID 23446348 (15):
- AKAP8 (A-kinase anchoring protein 8)
- CALM1 (calmodulin 1)
- COIL (coilin)
- DVL3 (dishevelled segment polarity protein 3)
- FEM1B (fem-1 homolog B)
- IRF2BP2 (interferon regulatory factor 2 binding protein 2)
- KIAA1586 (KIAA1586)
- PAFAH1B1 (platelet activating factor acetylhydrolase 1b regulatory subunit 1)
- PLEKHA3 (pleckstrin homology domain containing A3)
- PPM1A (protein phosphatase, Mg2+/Mn2+ dependent 1A)
- PSMA2 (proteasome 20S subunit alpha 2)
- PTMA (prothymosin alpha)
- RAN (RAN, member RAS oncogene family)
- UBE2K (ubiquitin conjugating enzyme E2 K)
- ZNF347 (zinc finger protein 347)

Weak evidence from PAR-CLIP, PMID 23592263 (8):
SMIM12, NUFIP2, SDHD, RHOB, EIF1AX, AGTRAP, ALDH9A1, TMTC3

Weak evidence from PAR-CLIP, PMID 24398324 (1):
SPTSSA

Weak evidence from PAR-CLIP, PMID 26701625 (2):
- ZNF740 (zinc finger protein 740)
- RNASEL (ribonuclease L)

Weak evidence from PAR-CLIP, PMID 27292025 (8):
- DYNLL2 (dynein light chain LC8-type 2)
- LIPA (lipase A, lysosomal acid type)
- POFUT2 (protein O-fucosyltransferase 2)
- PRAMEF11 (PRAME family member 11)
- PRAMEF15 (PRAME family member 15)
- PRAMEF26 (PRAME family member 26)
- PRAMEF4 (PRAME family member 4)
- PRAMEF9 (PRAME family member 9)

microRNA: hsa-miR-1250-3p
